Pathway figure: Schematic diagram explaining how TRPC3 and NFATc1 signaling would regulate cell migration in MDA-MB-231
Paper: TRPC3-mediated NFATc1 calcium signaling promotes triple negative breast cancer migration through regulating glypican-6 and focal adhesion. Yan Wang, et al. Pflugers Arch. 2024 Oct 22;477(2). PMC11762004, F7
Candidate Homo sapiens genes, from OCR of the figure and alias matching: TRPC3, NFATC1, NFATC2, NFATC3, NFATC4, NFAT5, GPC6, FOS, FOSB, JUN, JUNB, JUND, FOSL1, FOSL2, ACTA1, ACTA2, ACTB, ACTC1, ACTG1, ACTG2

Caption: A schematic diagram explaining how TRPC3 and NFATc1 signaling would regulate cell migration in MDA-MB-231. Long-term knockdown of TRPC3 (e.g. by lenti-shTRPC3) inhibits the Ca2 + entry across plasma membrane. This decrease in Ca2 + influx would in turn cause the translocation of NFATc1 from the nucleus to the cytosol and the NFATc1 signaling pathway would be inactivated concomitantly. When NFATc1 is activated, it would bind to the promoter of GPC6 and positively affect its expression. Due to the translocation of NFATc1 to the cytosol, nuclear NFATc1 would decrease, leading to less GPC6 being transcribed and expressed. In MDA-MB-231, GPC6 proteins directly interact with vinculin (a component of FAs) and regulate the actin cytoskeleton organization and the dynamics of FAs turnover. These would in turn determine cell migration. Long-term knockdown of GPC6 decreases migration of MDA-MB-231. Our study highlights a key functional role of the TRPC3-NFATc1-GPC6-vinculin signaling cascade in maintaining the migration of TNBC cells
